MNXR154268: Acyl-CoA: diacylglycerol acyltransferase (16:1(9Z)/20:4(5Z,8Z,11Z,14Z)/16:0)

Reaction: 1,2-Diacyl-sn-glycerol(16:1(9Z)/20:4(5Z,8Z,11Z,14Z)) (MNXM1091528) + hexadecanoyl-CoA (MNXM1106160) = Triacylglycerol (16:1(9Z)/20:4(5Z,8Z,11Z,14Z)/16:0) (MNXM1094199) + CoA (MNXM727276)
Not balanced or not checked.

The same reaction in each source database:
- BiGG ACOADAGAT_HDE_ARA_PALM_c (Acyl-CoA: diacylglycerol acyltransferase (16:1(9Z)/20:4(5Z,8Z,11Z,14Z)/16:0)): Coenzyme A + Triacylglycerol (16:1(9Z)/20:4(5Z,8Z,11Z,14Z)/16:0) = Palmitoyl-CoA (n-C16:0CoA) + 1,2-Diacyl-sn-glycerol(16:1(9Z)/20:4(5Z,8Z,11Z,14Z))
